sodium propionate
Mus musculus, Comparative Toxicogenomics Database, MeSH C514135

Interactions in context:
- sodium propionate inhibits the reaction [Ethanol results in increased expression of BAX mRNA] (PMID 35639301)
- sodium propionate inhibits the reaction [Ethanol results in increased expression of and results in increased cleavage of CASP3 mRNA] (PMID 35639301)
- sodium propionate inhibits the reaction [Ethanol results in increased expression of CASP8 mRNA] (PMID 35639301)
- sodium propionate inhibits the reaction [Ethanol results in decreased expression of CLDN1 protein] (PMID 35639301)
- sodium propionate promotes the reaction [Tetrachlorodibenzodioxin results in increased expression of CYP1A1 mRNA] (PMID 31621310)
- sodium propionate inhibits the reaction [Ethanol results in increased expression of HDAC2 mRNA] (PMID 35639301)
- sodium propionate inhibits the reaction [Ethanol results in increased expression of HDAC2 protein] (PMID 35639301)
- sodium propionate inhibits the reaction [Ethanol results in increased expression of HDAC6 mRNA] (PMID 35639301)
- [Sodium Acetate co-treated with Butyric Acid co-treated with sodium propionate] inhibits the reaction [Fluorides results in increased expression of IFNG mRNA] (PMID 37269894)
- [Sodium Acetate co-treated with Butyric Acid co-treated with sodium propionate] inhibits the reaction [Fluorides results in increased expression of IKBKB mRNA] (PMID 37269894)
- [Sodium Acetate co-treated with Butyric Acid co-treated with sodium propionate] inhibits the reaction [Fluorides results in increased expression of IKBKB protein] (PMID 37269894)
- [Sodium Acetate co-treated with Butyric Acid co-treated with sodium propionate] inhibits the reaction [Fluorides results in increased expression of IL6 mRNA] (PMID 37269894)
- [Sodium Acetate co-treated with Butyric Acid co-treated with sodium propionate] inhibits the reaction [Fluorides results in increased expression of MYD88 mRNA] (PMID 37269894)
- [Sodium Acetate co-treated with Butyric Acid co-treated with sodium propionate] inhibits the reaction [Fluorides results in decreased expression of NFKBIA protein] (PMID 37269894)
- sodium propionate inhibits the reaction [Ethanol results in increased expression of NOS2 mRNA] (PMID 35639301)
- sodium propionate inhibits the reaction [Ethanol results in increased expression of NOX1 mRNA] (PMID 35639301)
- sodium propionate inhibits the reaction [TNF protein affects the acetylation of NOX1 promoter] (PMID 35639301)
- sodium propionate inhibits the reaction [Ethanol results in decreased expression of OCLN protein] (PMID 35639301)
- [Sodium Acetate co-treated with Butyric Acid co-treated with sodium propionate] inhibits the reaction [Fluorides results in increased expression of and results in increased phosphorylation of RELA protein] (PMID 37269894)
- [Sodium Acetate co-treated with Butyric Acid co-treated with sodium propionate] inhibits the reaction [Fluorides results in increased expression of RELA mRNA] (PMID 37269894)
- [Sodium Acetate co-treated with Butyric Acid co-treated with sodium propionate] inhibits the reaction [Fluorides results in increased expression of TGFB1 mRNA] (PMID 37269894)
- sodium propionate inhibits the reaction [Ethanol results in decreased expression of TJP1 protein] (PMID 35639301)
- [Sodium Acetate co-treated with Butyric Acid co-treated with sodium propionate] inhibits the reaction [Fluorides results in increased expression of TLR2 mRNA] (PMID 37269894)
- [Sodium Acetate co-treated with Butyric Acid co-treated with sodium propionate] inhibits the reaction [Fluorides results in increased expression of TLR2 protein] (PMID 37269894)
- [Sodium Acetate co-treated with Butyric Acid co-treated with sodium propionate] inhibits the reaction [Fluorides results in increased expression of TLR4 mRNA] (PMID 37269894)
- [Sodium Acetate co-treated with Butyric Acid co-treated with sodium propionate] inhibits the reaction [Fluorides results in increased expression of TLR4 protein] (PMID 37269894)
- [Sodium Acetate co-treated with Butyric Acid co-treated with sodium propionate] inhibits the reaction [Fluorides results in increased expression of TNF mRNA] (PMID 37269894)

Effects on cell and tissue processes:
- sodium propionate inhibits the reaction [Ethanol results in increased positive regulation of apoptotic process], in Epithelial Cells, Colon (PMID 35639301)
- sodium propionate inhibits the reaction [TNF mRNA results in increased positive regulation of apoptotic process], in Epithelial Cells, Colon (PMID 35639301)
- sodium propionate inhibits the reaction [Ethanol results in increased positive regulation of reactive oxygen species biosynthetic process], in Epithelial Cells, Colon (PMID 35639301)
- sodium propionate inhibits the reaction [TNF mRNA results in increased positive regulation of reactive oxygen species biosynthetic process], in Epithelial Cells, Colon (PMID 35639301)
